3-(hydroxymethyl)phenytoin
Bos taurus, Comparative Toxicogenomics Database, MeSH C043104

Interactions in context:
- ALPI protein results in increased chemical synthesis of 3-(hydroxymethyl)phenytoin (PMID 1495895)
